4-(5-benzo(1,3)dioxol-5-yl-4-pyridin-2-yl-1H-imidazol-2-yl)benzamide (part 98 of 119)
Homo sapiens, Comparative Toxicogenomics Database, MeSH C459179

- [NOG protein co-treated with Phenylmercuric Acetate co-treated with dorsomorphin co-treated with 4-(5-benzo(1,3)dioxol-5-yl-4-pyridin-2-yl-1H-imidazol-2-yl)benzamide] results in increased expression of USP43 mRNA (PMID 27188386)
- [NOG protein co-treated with Phenylmercuric Acetate co-treated with dorsomorphin co-treated with 4-(5-benzo(1,3)dioxol-5-yl-4-pyridin-2-yl-1H-imidazol-2-yl)benzamide] results in increased expression of UTP25 mRNA (PMID 27188386)
- [NOG protein co-treated with Phenylmercuric Acetate co-treated with dorsomorphin co-treated with 4-(5-benzo(1,3)dioxol-5-yl-4-pyridin-2-yl-1H-imidazol-2-yl)benzamide] results in increased expression of UTRN mRNA (PMID 27188386)
- [NOG protein co-treated with Phenylmercuric Acetate co-treated with dorsomorphin co-treated with 4-(5-benzo(1,3)dioxol-5-yl-4-pyridin-2-yl-1H-imidazol-2-yl)benzamide] results in increased expression of VAMP5 mRNA (PMID 27188386)
- [NOG protein co-treated with Phenylmercuric Acetate co-treated with dorsomorphin co-treated with 4-(5-benzo(1,3)dioxol-5-yl-4-pyridin-2-yl-1H-imidazol-2-yl)benzamide] results in increased expression of VAMP7 mRNA (PMID 27188386)
- [NOG protein co-treated with Phenylmercuric Acetate co-treated with dorsomorphin co-treated with 4-(5-benzo(1,3)dioxol-5-yl-4-pyridin-2-yl-1H-imidazol-2-yl)benzamide] results in increased expression of VAMP8 mRNA (PMID 27188386)
- [NOG protein co-treated with Phenylmercuric Acetate co-treated with dorsomorphin co-treated with 4-(5-benzo(1,3)dioxol-5-yl-4-pyridin-2-yl-1H-imidazol-2-yl)benzamide] results in increased expression of VANGL1 mRNA (PMID 27188386)
- [NOG protein co-treated with Phenylmercuric Acetate co-treated with dorsomorphin co-treated with 4-(5-benzo(1,3)dioxol-5-yl-4-pyridin-2-yl-1H-imidazol-2-yl)benzamide] results in increased expression of VAV3 mRNA (PMID 27188386)
- [NOG protein co-treated with Phenylmercuric Acetate co-treated with dorsomorphin co-treated with 4-(5-benzo(1,3)dioxol-5-yl-4-pyridin-2-yl-1H-imidazol-2-yl)benzamide] results in increased expression of VGLL1 mRNA (PMID 27188386)
- [NOG protein co-treated with Phenylmercuric Acetate co-treated with dorsomorphin co-treated with 4-(5-benzo(1,3)dioxol-5-yl-4-pyridin-2-yl-1H-imidazol-2-yl)benzamide] results in increased expression of VGLL3 mRNA (PMID 27188386)
- [NOG protein co-treated with Phenylmercuric Acetate co-treated with dorsomorphin co-treated with 4-(5-benzo(1,3)dioxol-5-yl-4-pyridin-2-yl-1H-imidazol-2-yl)benzamide] results in increased expression of VHRT mRNA (PMID 27188386)
- [NOG protein co-treated with Phenylmercuric Acetate co-treated with dorsomorphin co-treated with 4-(5-benzo(1,3)dioxol-5-yl-4-pyridin-2-yl-1H-imidazol-2-yl)benzamide] results in increased expression of VIM mRNA (PMID 27188386)
- [NOG protein co-treated with Phenylmercuric Acetate co-treated with dorsomorphin co-treated with 4-(5-benzo(1,3)dioxol-5-yl-4-pyridin-2-yl-1H-imidazol-2-yl)benzamide] results in increased expression of VLDLR mRNA (PMID 27188386)
- [NOG protein co-treated with Phenylmercuric Acetate co-treated with dorsomorphin co-treated with 4-(5-benzo(1,3)dioxol-5-yl-4-pyridin-2-yl-1H-imidazol-2-yl)benzamide] results in increased expression of VPS13C mRNA (PMID 27188386)
- [NOG protein co-treated with Phenylmercuric Acetate co-treated with dorsomorphin co-treated with 4-(5-benzo(1,3)dioxol-5-yl-4-pyridin-2-yl-1H-imidazol-2-yl)benzamide] results in increased expression of VPS53 mRNA (PMID 27188386)
- [NOG protein co-treated with Phenylmercuric Acetate co-treated with dorsomorphin co-treated with 4-(5-benzo(1,3)dioxol-5-yl-4-pyridin-2-yl-1H-imidazol-2-yl)benzamide] results in increased expression of VTCN1 mRNA (PMID 27188386)
- [NOG protein co-treated with Phenylmercuric Acetate co-treated with dorsomorphin co-treated with 4-(5-benzo(1,3)dioxol-5-yl-4-pyridin-2-yl-1H-imidazol-2-yl)benzamide] results in increased expression of VWCE mRNA (PMID 27188386)
- [NOG protein co-treated with Phenylmercuric Acetate co-treated with dorsomorphin co-treated with 4-(5-benzo(1,3)dioxol-5-yl-4-pyridin-2-yl-1H-imidazol-2-yl)benzamide] results in increased expression of WARS1 mRNA (PMID 27188386)
- [NOG protein co-treated with Phenylmercuric Acetate co-treated with dorsomorphin co-treated with 4-(5-benzo(1,3)dioxol-5-yl-4-pyridin-2-yl-1H-imidazol-2-yl)benzamide] results in increased expression of WDFY3 mRNA (PMID 27188386)
- [NOG protein co-treated with Phenylmercuric Acetate co-treated with dorsomorphin co-treated with 4-(5-benzo(1,3)dioxol-5-yl-4-pyridin-2-yl-1H-imidazol-2-yl)benzamide] results in increased expression of WDR1 mRNA (PMID 27188386)
- [NOG protein co-treated with Phenylmercuric Acetate co-treated with dorsomorphin co-treated with 4-(5-benzo(1,3)dioxol-5-yl-4-pyridin-2-yl-1H-imidazol-2-yl)benzamide] results in increased expression of WFDC21P mRNA (PMID 27188386)
- [NOG protein co-treated with Phenylmercuric Acetate co-treated with dorsomorphin co-treated with 4-(5-benzo(1,3)dioxol-5-yl-4-pyridin-2-yl-1H-imidazol-2-yl)benzamide] results in increased expression of WFDC2 mRNA (PMID 27188386)
- [NOG protein co-treated with Phenylmercuric Acetate co-treated with dorsomorphin co-treated with 4-(5-benzo(1,3)dioxol-5-yl-4-pyridin-2-yl-1H-imidazol-2-yl)benzamide] results in increased expression of WHAMM mRNA (PMID 27188386)
- [NOG protein co-treated with Phenylmercuric Acetate co-treated with dorsomorphin co-treated with 4-(5-benzo(1,3)dioxol-5-yl-4-pyridin-2-yl-1H-imidazol-2-yl)benzamide] results in increased expression of WLS mRNA (PMID 27188386)
- [NOG protein co-treated with Phenylmercuric Acetate co-treated with dorsomorphin co-treated with 4-(5-benzo(1,3)dioxol-5-yl-4-pyridin-2-yl-1H-imidazol-2-yl)benzamide] results in increased expression of WNT2B mRNA (PMID 27188386)
- [NOG protein co-treated with Phenylmercuric Acetate co-treated with dorsomorphin co-treated with 4-(5-benzo(1,3)dioxol-5-yl-4-pyridin-2-yl-1H-imidazol-2-yl)benzamide] results in increased expression of WNT3 mRNA (PMID 27188386)
- [NOG protein co-treated with Phenylmercuric Acetate co-treated with dorsomorphin co-treated with 4-(5-benzo(1,3)dioxol-5-yl-4-pyridin-2-yl-1H-imidazol-2-yl)benzamide] results in increased expression of WNT4 mRNA (PMID 27188386)
- [NOG protein co-treated with Phenylmercuric Acetate co-treated with dorsomorphin co-treated with 4-(5-benzo(1,3)dioxol-5-yl-4-pyridin-2-yl-1H-imidazol-2-yl)benzamide] results in increased expression of WNT5A mRNA (PMID 27188386)
- [NOG protein co-treated with Phenylmercuric Acetate co-treated with dorsomorphin co-treated with 4-(5-benzo(1,3)dioxol-5-yl-4-pyridin-2-yl-1H-imidazol-2-yl)benzamide] results in increased expression of WNT6 mRNA (PMID 27188386)
- [NOG protein co-treated with Phenylmercuric Acetate co-treated with dorsomorphin co-treated with 4-(5-benzo(1,3)dioxol-5-yl-4-pyridin-2-yl-1H-imidazol-2-yl)benzamide] results in increased expression of WWC1 mRNA (PMID 27188386)
- [NOG protein co-treated with Phenylmercuric Acetate co-treated with dorsomorphin co-treated with 4-(5-benzo(1,3)dioxol-5-yl-4-pyridin-2-yl-1H-imidazol-2-yl)benzamide] results in increased expression of WWTR1 mRNA (PMID 27188386)
- [NOG protein co-treated with Phenylmercuric Acetate co-treated with dorsomorphin co-treated with 4-(5-benzo(1,3)dioxol-5-yl-4-pyridin-2-yl-1H-imidazol-2-yl)benzamide] results in increased expression of XIST mRNA (PMID 27188386)
- [NOG protein co-treated with Phenylmercuric Acetate co-treated with dorsomorphin co-treated with 4-(5-benzo(1,3)dioxol-5-yl-4-pyridin-2-yl-1H-imidazol-2-yl)benzamide] results in increased expression of XKR4 mRNA (PMID 27188386)
- [NOG protein co-treated with Phenylmercuric Acetate co-treated with dorsomorphin co-treated with 4-(5-benzo(1,3)dioxol-5-yl-4-pyridin-2-yl-1H-imidazol-2-yl)benzamide] results in increased expression of YAP1 mRNA (PMID 27188386)
- [NOG protein co-treated with Phenylmercuric Acetate co-treated with dorsomorphin co-treated with 4-(5-benzo(1,3)dioxol-5-yl-4-pyridin-2-yl-1H-imidazol-2-yl)benzamide] results in increased expression of YARS1 mRNA (PMID 27188386)
- [NOG protein co-treated with Phenylmercuric Acetate co-treated with dorsomorphin co-treated with 4-(5-benzo(1,3)dioxol-5-yl-4-pyridin-2-yl-1H-imidazol-2-yl)benzamide] results in increased expression of YBX3 mRNA (PMID 27188386)
- [NOG protein co-treated with Phenylmercuric Acetate co-treated with dorsomorphin co-treated with 4-(5-benzo(1,3)dioxol-5-yl-4-pyridin-2-yl-1H-imidazol-2-yl)benzamide] results in increased expression of YKT6 mRNA (PMID 27188386)
- [NOG protein co-treated with Phenylmercuric Acetate co-treated with dorsomorphin co-treated with 4-(5-benzo(1,3)dioxol-5-yl-4-pyridin-2-yl-1H-imidazol-2-yl)benzamide] results in increased expression of ZBTB1 mRNA (PMID 27188386)
- [NOG protein co-treated with Phenylmercuric Acetate co-treated with dorsomorphin co-treated with 4-(5-benzo(1,3)dioxol-5-yl-4-pyridin-2-yl-1H-imidazol-2-yl)benzamide] results in increased expression of ZBTB44 mRNA (PMID 27188386)
- [NOG protein co-treated with Phenylmercuric Acetate co-treated with dorsomorphin co-treated with 4-(5-benzo(1,3)dioxol-5-yl-4-pyridin-2-yl-1H-imidazol-2-yl)benzamide] results in increased expression of ZDHHC13 mRNA (PMID 27188386)
- [NOG protein co-treated with Phenylmercuric Acetate co-treated with dorsomorphin co-treated with 4-(5-benzo(1,3)dioxol-5-yl-4-pyridin-2-yl-1H-imidazol-2-yl)benzamide] results in increased expression of ZFHX3 mRNA (PMID 27188386)
- [NOG protein co-treated with Phenylmercuric Acetate co-treated with dorsomorphin co-treated with 4-(5-benzo(1,3)dioxol-5-yl-4-pyridin-2-yl-1H-imidazol-2-yl)benzamide] results in increased expression of ZFHX4-AS1 mRNA (PMID 27188386)
- [NOG protein co-treated with Phenylmercuric Acetate co-treated with dorsomorphin co-treated with 4-(5-benzo(1,3)dioxol-5-yl-4-pyridin-2-yl-1H-imidazol-2-yl)benzamide] results in increased expression of ZFP36 mRNA (PMID 27188386)
- [NOG protein co-treated with Phenylmercuric Acetate co-treated with dorsomorphin co-treated with 4-(5-benzo(1,3)dioxol-5-yl-4-pyridin-2-yl-1H-imidazol-2-yl)benzamide] results in increased expression of ZFPM2 mRNA (PMID 27188386)
- [NOG protein co-treated with Phenylmercuric Acetate co-treated with dorsomorphin co-treated with 4-(5-benzo(1,3)dioxol-5-yl-4-pyridin-2-yl-1H-imidazol-2-yl)benzamide] results in increased expression of ZIC3 mRNA (PMID 27188386)
- [NOG protein co-treated with Phenylmercuric Acetate co-treated with dorsomorphin co-treated with 4-(5-benzo(1,3)dioxol-5-yl-4-pyridin-2-yl-1H-imidazol-2-yl)benzamide] results in increased expression of ZMAT3 mRNA (PMID 27188386)
- [NOG protein co-treated with Phenylmercuric Acetate co-treated with dorsomorphin co-treated with 4-(5-benzo(1,3)dioxol-5-yl-4-pyridin-2-yl-1H-imidazol-2-yl)benzamide] results in increased expression of ZNF488 mRNA (PMID 27188386)
- [NOG protein co-treated with Phenylmercuric Acetate co-treated with dorsomorphin co-treated with 4-(5-benzo(1,3)dioxol-5-yl-4-pyridin-2-yl-1H-imidazol-2-yl)benzamide] results in increased expression of ZNF547 mRNA (PMID 27188386)
- [NOG protein co-treated with Phenylmercuric Acetate co-treated with dorsomorphin co-treated with 4-(5-benzo(1,3)dioxol-5-yl-4-pyridin-2-yl-1H-imidazol-2-yl)benzamide] results in increased expression of ZNF561 mRNA (PMID 27188386)
- [NOG protein co-treated with Phenylmercuric Acetate co-treated with dorsomorphin co-treated with 4-(5-benzo(1,3)dioxol-5-yl-4-pyridin-2-yl-1H-imidazol-2-yl)benzamide] results in increased expression of ZNF600 mRNA (PMID 27188386)
- [NOG protein co-treated with Phenylmercuric Acetate co-treated with dorsomorphin co-treated with 4-(5-benzo(1,3)dioxol-5-yl-4-pyridin-2-yl-1H-imidazol-2-yl)benzamide] results in increased expression of ZNF703 mRNA (PMID 27188386)
- [NOG protein co-treated with Phenylmercuric Acetate co-treated with dorsomorphin co-treated with 4-(5-benzo(1,3)dioxol-5-yl-4-pyridin-2-yl-1H-imidazol-2-yl)benzamide] results in increased expression of ZNF750 mRNA (PMID 27188386)
- [NOG protein co-treated with Phenylmercuric Acetate co-treated with dorsomorphin co-treated with 4-(5-benzo(1,3)dioxol-5-yl-4-pyridin-2-yl-1H-imidazol-2-yl)benzamide] results in increased expression of ZNF83 mRNA (PMID 27188386)
- [NOG protein co-treated with Phenylmercuric Acetate co-treated with dorsomorphin co-treated with 4-(5-benzo(1,3)dioxol-5-yl-4-pyridin-2-yl-1H-imidazol-2-yl)benzamide] results in increased expression of ZNRF3 mRNA (PMID 27188386)
- [NOG protein co-treated with Thimerosal co-treated with dorsomorphin co-treated with 4-(5-benzo(1,3)dioxol-5-yl-4-pyridin-2-yl-1H-imidazol-2-yl)benzamide] results in decreased expression of PITPNM2 mRNA (PMID 27188386)
- [NOG protein co-treated with Thimerosal co-treated with dorsomorphin co-treated with 4-(5-benzo(1,3)dioxol-5-yl-4-pyridin-2-yl-1H-imidazol-2-yl)benzamide] results in decreased expression of SEPSECS mRNA (PMID 27188386)
- [NOG protein co-treated with Thimerosal co-treated with dorsomorphin co-treated with 4-(5-benzo(1,3)dioxol-5-yl-4-pyridin-2-yl-1H-imidazol-2-yl)benzamide] results in decreased expression of SLCO4A1-AS1 mRNA (PMID 27188386)
- [NOG protein co-treated with Thimerosal co-treated with dorsomorphin co-treated with 4-(5-benzo(1,3)dioxol-5-yl-4-pyridin-2-yl-1H-imidazol-2-yl)benzamide] results in decreased expression of SNCAIP mRNA (PMID 27188386)
- [NOG protein co-treated with Thimerosal co-treated with dorsomorphin co-treated with 4-(5-benzo(1,3)dioxol-5-yl-4-pyridin-2-yl-1H-imidazol-2-yl)benzamide] results in decreased expression of TMC5 mRNA (PMID 27188386)
- [NOG protein co-treated with Thimerosal co-treated with dorsomorphin co-treated with 4-(5-benzo(1,3)dioxol-5-yl-4-pyridin-2-yl-1H-imidazol-2-yl)benzamide] results in increased expression of OTULINL mRNA (PMID 27188386)
- [NOG protein co-treated with Thimerosal co-treated with dorsomorphin co-treated with 4-(5-benzo(1,3)dioxol-5-yl-4-pyridin-2-yl-1H-imidazol-2-yl)benzamide] results in increased expression of PIAS2 mRNA (PMID 27188386)
- [NOG protein co-treated with Thimerosal co-treated with dorsomorphin co-treated with 4-(5-benzo(1,3)dioxol-5-yl-4-pyridin-2-yl-1H-imidazol-2-yl)benzamide] results in increased expression of PLEKHF2 mRNA (PMID 27188386)
- [NOG protein co-treated with Thimerosal co-treated with dorsomorphin co-treated with 4-(5-benzo(1,3)dioxol-5-yl-4-pyridin-2-yl-1H-imidazol-2-yl)benzamide] results in increased expression of POP1 mRNA (PMID 27188386)
- [NOG protein co-treated with Thimerosal co-treated with dorsomorphin co-treated with 4-(5-benzo(1,3)dioxol-5-yl-4-pyridin-2-yl-1H-imidazol-2-yl)benzamide] results in increased expression of SAPCD2 mRNA (PMID 27188386)
- [NOG protein co-treated with Thimerosal co-treated with dorsomorphin co-treated with 4-(5-benzo(1,3)dioxol-5-yl-4-pyridin-2-yl-1H-imidazol-2-yl)benzamide] results in increased expression of SLC25A21 mRNA (PMID 27188386)
- [NOG protein co-treated with Thimerosal co-treated with dorsomorphin co-treated with 4-(5-benzo(1,3)dioxol-5-yl-4-pyridin-2-yl-1H-imidazol-2-yl)benzamide] results in increased expression of SLC30A5 mRNA (PMID 27188386)
- [NOG protein co-treated with Thimerosal co-treated with dorsomorphin co-treated with 4-(5-benzo(1,3)dioxol-5-yl-4-pyridin-2-yl-1H-imidazol-2-yl)benzamide] results in increased expression of TTC39C mRNA (PMID 27188386)
- [NOG protein co-treated with trichostatin A co-treated with dorsomorphin co-treated with 4-(5-benzo(1,3)dioxol-5-yl-4-pyridin-2-yl-1H-imidazol-2-yl)benzamide] affects the expression of SCAF4 mRNA (PMID 27188386)
- [NOG protein co-treated with trichostatin A co-treated with dorsomorphin co-treated with 4-(5-benzo(1,3)dioxol-5-yl-4-pyridin-2-yl-1H-imidazol-2-yl)benzamide] affects the expression of SLAIN2 mRNA (PMID 27188386)
- [NOG protein co-treated with trichostatin A co-treated with dorsomorphin co-treated with 4-(5-benzo(1,3)dioxol-5-yl-4-pyridin-2-yl-1H-imidazol-2-yl)benzamide] results in decreased expression of NOVA1 mRNA (PMID 27188386)
- [NOG protein co-treated with trichostatin A co-treated with dorsomorphin co-treated with 4-(5-benzo(1,3)dioxol-5-yl-4-pyridin-2-yl-1H-imidazol-2-yl)benzamide] results in decreased expression of NPY2R mRNA (PMID 27188386)
- [NOG protein co-treated with trichostatin A co-treated with dorsomorphin co-treated with 4-(5-benzo(1,3)dioxol-5-yl-4-pyridin-2-yl-1H-imidazol-2-yl)benzamide] results in decreased expression of NR1D2 mRNA (PMID 27188386)
- [NOG protein co-treated with trichostatin A co-treated with dorsomorphin co-treated with 4-(5-benzo(1,3)dioxol-5-yl-4-pyridin-2-yl-1H-imidazol-2-yl)benzamide] results in decreased expression of NR2C1 mRNA (PMID 27188386)
- [NOG protein co-treated with trichostatin A co-treated with dorsomorphin co-treated with 4-(5-benzo(1,3)dioxol-5-yl-4-pyridin-2-yl-1H-imidazol-2-yl)benzamide] results in decreased expression of NR2C2 mRNA (PMID 27188386)
- [NOG protein co-treated with trichostatin A co-treated with dorsomorphin co-treated with 4-(5-benzo(1,3)dioxol-5-yl-4-pyridin-2-yl-1H-imidazol-2-yl)benzamide] results in decreased expression of NR2E1 mRNA (PMID 27188386)
- [NOG protein co-treated with trichostatin A co-treated with dorsomorphin co-treated with 4-(5-benzo(1,3)dioxol-5-yl-4-pyridin-2-yl-1H-imidazol-2-yl)benzamide] results in decreased expression of NR2F1-AS1 mRNA (PMID 27188386)
- [NOG protein co-treated with trichostatin A co-treated with dorsomorphin co-treated with 4-(5-benzo(1,3)dioxol-5-yl-4-pyridin-2-yl-1H-imidazol-2-yl)benzamide] results in decreased expression of NR2F2 mRNA (PMID 27188386)
- [NOG protein co-treated with trichostatin A co-treated with dorsomorphin co-treated with 4-(5-benzo(1,3)dioxol-5-yl-4-pyridin-2-yl-1H-imidazol-2-yl)benzamide] results in decreased expression of NRG1 mRNA (PMID 27188386)
- [NOG protein co-treated with trichostatin A co-treated with dorsomorphin co-treated with 4-(5-benzo(1,3)dioxol-5-yl-4-pyridin-2-yl-1H-imidazol-2-yl)benzamide] results in decreased expression of NRIP3 mRNA (PMID 27188386)
- [NOG protein co-treated with trichostatin A co-treated with dorsomorphin co-treated with 4-(5-benzo(1,3)dioxol-5-yl-4-pyridin-2-yl-1H-imidazol-2-yl)benzamide] results in decreased expression of NRTN mRNA (PMID 27188386)
- [NOG protein co-treated with trichostatin A co-treated with dorsomorphin co-treated with 4-(5-benzo(1,3)dioxol-5-yl-4-pyridin-2-yl-1H-imidazol-2-yl)benzamide] results in decreased expression of NRXN2 mRNA (PMID 27188386)
- [NOG protein co-treated with trichostatin A co-treated with dorsomorphin co-treated with 4-(5-benzo(1,3)dioxol-5-yl-4-pyridin-2-yl-1H-imidazol-2-yl)benzamide] results in decreased expression of NSD2 mRNA (PMID 27188386)
- [NOG protein co-treated with trichostatin A co-treated with dorsomorphin co-treated with 4-(5-benzo(1,3)dioxol-5-yl-4-pyridin-2-yl-1H-imidazol-2-yl)benzamide] results in decreased expression of NSUN7 mRNA (PMID 27188386)
- [NOG protein co-treated with trichostatin A co-treated with dorsomorphin co-treated with 4-(5-benzo(1,3)dioxol-5-yl-4-pyridin-2-yl-1H-imidazol-2-yl)benzamide] results in decreased expression of NT5DC1 mRNA (PMID 27188386)
- [NOG protein co-treated with trichostatin A co-treated with dorsomorphin co-treated with 4-(5-benzo(1,3)dioxol-5-yl-4-pyridin-2-yl-1H-imidazol-2-yl)benzamide] results in decreased expression of NTN4 mRNA (PMID 27188386)
- [NOG protein co-treated with trichostatin A co-treated with dorsomorphin co-treated with 4-(5-benzo(1,3)dioxol-5-yl-4-pyridin-2-yl-1H-imidazol-2-yl)benzamide] results in decreased expression of NUCB2 mRNA (PMID 27188386)
- [NOG protein co-treated with trichostatin A co-treated with dorsomorphin co-treated with 4-(5-benzo(1,3)dioxol-5-yl-4-pyridin-2-yl-1H-imidazol-2-yl)benzamide] results in decreased expression of NUDCD1 mRNA (PMID 27188386)
- [NOG protein co-treated with trichostatin A co-treated with dorsomorphin co-treated with 4-(5-benzo(1,3)dioxol-5-yl-4-pyridin-2-yl-1H-imidazol-2-yl)benzamide] results in decreased expression of NUDT12 mRNA (PMID 27188386)
- [NOG protein co-treated with trichostatin A co-treated with dorsomorphin co-treated with 4-(5-benzo(1,3)dioxol-5-yl-4-pyridin-2-yl-1H-imidazol-2-yl)benzamide] results in decreased expression of NUDT21 mRNA (PMID 27188386)
- [NOG protein co-treated with trichostatin A co-treated with dorsomorphin co-treated with 4-(5-benzo(1,3)dioxol-5-yl-4-pyridin-2-yl-1H-imidazol-2-yl)benzamide] results in decreased expression of NUDT5 mRNA (PMID 27188386)
- [NOG protein co-treated with trichostatin A co-treated with dorsomorphin co-treated with 4-(5-benzo(1,3)dioxol-5-yl-4-pyridin-2-yl-1H-imidazol-2-yl)benzamide] results in decreased expression of NUDT7 mRNA (PMID 27188386)
- [NOG protein co-treated with trichostatin A co-treated with dorsomorphin co-treated with 4-(5-benzo(1,3)dioxol-5-yl-4-pyridin-2-yl-1H-imidazol-2-yl)benzamide] results in decreased expression of NUP210 mRNA (PMID 27188386)
- [NOG protein co-treated with trichostatin A co-treated with dorsomorphin co-treated with 4-(5-benzo(1,3)dioxol-5-yl-4-pyridin-2-yl-1H-imidazol-2-yl)benzamide] results in decreased expression of NUP58 mRNA (PMID 27188386)
- [NOG protein co-treated with trichostatin A co-treated with dorsomorphin co-treated with 4-(5-benzo(1,3)dioxol-5-yl-4-pyridin-2-yl-1H-imidazol-2-yl)benzamide] results in decreased expression of NXPE3 mRNA (PMID 27188386)
- [NOG protein co-treated with trichostatin A co-treated with dorsomorphin co-treated with 4-(5-benzo(1,3)dioxol-5-yl-4-pyridin-2-yl-1H-imidazol-2-yl)benzamide] results in decreased expression of NXT2 mRNA (PMID 27188386)
- [NOG protein co-treated with trichostatin A co-treated with dorsomorphin co-treated with 4-(5-benzo(1,3)dioxol-5-yl-4-pyridin-2-yl-1H-imidazol-2-yl)benzamide] results in decreased expression of OLA1 mRNA (PMID 27188386)
- [NOG protein co-treated with trichostatin A co-treated with dorsomorphin co-treated with 4-(5-benzo(1,3)dioxol-5-yl-4-pyridin-2-yl-1H-imidazol-2-yl)benzamide] results in decreased expression of OPRK1 mRNA (PMID 27188386)
- [NOG protein co-treated with trichostatin A co-treated with dorsomorphin co-treated with 4-(5-benzo(1,3)dioxol-5-yl-4-pyridin-2-yl-1H-imidazol-2-yl)benzamide] results in decreased expression of ORAI2 mRNA (PMID 27188386)
- [NOG protein co-treated with trichostatin A co-treated with dorsomorphin co-treated with 4-(5-benzo(1,3)dioxol-5-yl-4-pyridin-2-yl-1H-imidazol-2-yl)benzamide] results in decreased expression of OSBPL2 mRNA (PMID 27188386)
- [NOG protein co-treated with trichostatin A co-treated with dorsomorphin co-treated with 4-(5-benzo(1,3)dioxol-5-yl-4-pyridin-2-yl-1H-imidazol-2-yl)benzamide] results in decreased expression of OSBPL6 mRNA (PMID 27188386)
- [NOG protein co-treated with trichostatin A co-treated with dorsomorphin co-treated with 4-(5-benzo(1,3)dioxol-5-yl-4-pyridin-2-yl-1H-imidazol-2-yl)benzamide] results in decreased expression of OTUD4 mRNA (PMID 27188386)
- [NOG protein co-treated with trichostatin A co-treated with dorsomorphin co-treated with 4-(5-benzo(1,3)dioxol-5-yl-4-pyridin-2-yl-1H-imidazol-2-yl)benzamide] results in decreased expression of OTX2 mRNA (PMID 27188386)
- [NOG protein co-treated with trichostatin A co-treated with dorsomorphin co-treated with 4-(5-benzo(1,3)dioxol-5-yl-4-pyridin-2-yl-1H-imidazol-2-yl)benzamide] results in decreased expression of PAFAH1B1 mRNA (PMID 27188386)
- [NOG protein co-treated with trichostatin A co-treated with dorsomorphin co-treated with 4-(5-benzo(1,3)dioxol-5-yl-4-pyridin-2-yl-1H-imidazol-2-yl)benzamide] results in decreased expression of PAIP1 mRNA (PMID 27188386)
- [NOG protein co-treated with trichostatin A co-treated with dorsomorphin co-treated with 4-(5-benzo(1,3)dioxol-5-yl-4-pyridin-2-yl-1H-imidazol-2-yl)benzamide] results in decreased expression of PAK3 mRNA (PMID 27188386)
- [NOG protein co-treated with trichostatin A co-treated with dorsomorphin co-treated with 4-(5-benzo(1,3)dioxol-5-yl-4-pyridin-2-yl-1H-imidazol-2-yl)benzamide] results in decreased expression of PALLD mRNA (PMID 27188386)
- [NOG protein co-treated with trichostatin A co-treated with dorsomorphin co-treated with 4-(5-benzo(1,3)dioxol-5-yl-4-pyridin-2-yl-1H-imidazol-2-yl)benzamide] results in decreased expression of PALS1 mRNA (PMID 27188386)
- [NOG protein co-treated with trichostatin A co-treated with dorsomorphin co-treated with 4-(5-benzo(1,3)dioxol-5-yl-4-pyridin-2-yl-1H-imidazol-2-yl)benzamide] results in decreased expression of PAMR1 mRNA (PMID 27188386)
- [NOG protein co-treated with trichostatin A co-treated with dorsomorphin co-treated with 4-(5-benzo(1,3)dioxol-5-yl-4-pyridin-2-yl-1H-imidazol-2-yl)benzamide] results in decreased expression of PAN3-AS1 mRNA (PMID 27188386)
- [NOG protein co-treated with trichostatin A co-treated with dorsomorphin co-treated with 4-(5-benzo(1,3)dioxol-5-yl-4-pyridin-2-yl-1H-imidazol-2-yl)benzamide] results in decreased expression of PAPLN mRNA (PMID 27188386)
- [NOG protein co-treated with trichostatin A co-treated with dorsomorphin co-treated with 4-(5-benzo(1,3)dioxol-5-yl-4-pyridin-2-yl-1H-imidazol-2-yl)benzamide] results in decreased expression of PAPOLA mRNA (PMID 27188386)
- [NOG protein co-treated with trichostatin A co-treated with dorsomorphin co-treated with 4-(5-benzo(1,3)dioxol-5-yl-4-pyridin-2-yl-1H-imidazol-2-yl)benzamide] results in decreased expression of PAPSS2 mRNA (PMID 27188386)
- [NOG protein co-treated with trichostatin A co-treated with dorsomorphin co-treated with 4-(5-benzo(1,3)dioxol-5-yl-4-pyridin-2-yl-1H-imidazol-2-yl)benzamide] results in decreased expression of PAQR9 mRNA (PMID 27188386)
- [NOG protein co-treated with trichostatin A co-treated with dorsomorphin co-treated with 4-(5-benzo(1,3)dioxol-5-yl-4-pyridin-2-yl-1H-imidazol-2-yl)benzamide] results in decreased expression of PARD6B mRNA (PMID 27188386)
- [NOG protein co-treated with trichostatin A co-treated with dorsomorphin co-treated with 4-(5-benzo(1,3)dioxol-5-yl-4-pyridin-2-yl-1H-imidazol-2-yl)benzamide] results in decreased expression of PARP8 mRNA (PMID 27188386)
- [NOG protein co-treated with trichostatin A co-treated with dorsomorphin co-treated with 4-(5-benzo(1,3)dioxol-5-yl-4-pyridin-2-yl-1H-imidazol-2-yl)benzamide] results in decreased expression of PATZ1 mRNA (PMID 27188386)
- [NOG protein co-treated with trichostatin A co-treated with dorsomorphin co-treated with 4-(5-benzo(1,3)dioxol-5-yl-4-pyridin-2-yl-1H-imidazol-2-yl)benzamide] results in decreased expression of PAX6 mRNA (PMID 27188386)
- [NOG protein co-treated with trichostatin A co-treated with dorsomorphin co-treated with 4-(5-benzo(1,3)dioxol-5-yl-4-pyridin-2-yl-1H-imidazol-2-yl)benzamide] results in decreased expression of PAXIP1-DT mRNA (PMID 27188386)
- [NOG protein co-treated with trichostatin A co-treated with dorsomorphin co-treated with 4-(5-benzo(1,3)dioxol-5-yl-4-pyridin-2-yl-1H-imidazol-2-yl)benzamide] results in decreased expression of PCBD1 mRNA (PMID 27188386)
- [NOG protein co-treated with trichostatin A co-treated with dorsomorphin co-treated with 4-(5-benzo(1,3)dioxol-5-yl-4-pyridin-2-yl-1H-imidazol-2-yl)benzamide] results in decreased expression of PCDH18 mRNA (PMID 27188386)
- [NOG protein co-treated with trichostatin A co-treated with dorsomorphin co-treated with 4-(5-benzo(1,3)dioxol-5-yl-4-pyridin-2-yl-1H-imidazol-2-yl)benzamide] results in decreased expression of PCDH19 mRNA (PMID 27188386)
- [NOG protein co-treated with trichostatin A co-treated with dorsomorphin co-treated with 4-(5-benzo(1,3)dioxol-5-yl-4-pyridin-2-yl-1H-imidazol-2-yl)benzamide] results in decreased expression of PCDHB10 mRNA (PMID 27188386)
- [NOG protein co-treated with trichostatin A co-treated with dorsomorphin co-treated with 4-(5-benzo(1,3)dioxol-5-yl-4-pyridin-2-yl-1H-imidazol-2-yl)benzamide] results in decreased expression of PCDHB14 mRNA (PMID 27188386)
- [NOG protein co-treated with trichostatin A co-treated with dorsomorphin co-treated with 4-(5-benzo(1,3)dioxol-5-yl-4-pyridin-2-yl-1H-imidazol-2-yl)benzamide] results in decreased expression of PCDHB16 mRNA (PMID 27188386)
- [NOG protein co-treated with trichostatin A co-treated with dorsomorphin co-treated with 4-(5-benzo(1,3)dioxol-5-yl-4-pyridin-2-yl-1H-imidazol-2-yl)benzamide] results in decreased expression of PCDHB7 mRNA (PMID 27188386)
- [NOG protein co-treated with trichostatin A co-treated with dorsomorphin co-treated with 4-(5-benzo(1,3)dioxol-5-yl-4-pyridin-2-yl-1H-imidazol-2-yl)benzamide] results in decreased expression of PCM1 mRNA (PMID 27188386)
- [NOG protein co-treated with trichostatin A co-treated with dorsomorphin co-treated with 4-(5-benzo(1,3)dioxol-5-yl-4-pyridin-2-yl-1H-imidazol-2-yl)benzamide] results in decreased expression of PCMTD1 mRNA (PMID 27188386)
- [NOG protein co-treated with trichostatin A co-treated with dorsomorphin co-treated with 4-(5-benzo(1,3)dioxol-5-yl-4-pyridin-2-yl-1H-imidazol-2-yl)benzamide] results in decreased expression of PCSK5 mRNA (PMID 27188386)
- [NOG protein co-treated with trichostatin A co-treated with dorsomorphin co-treated with 4-(5-benzo(1,3)dioxol-5-yl-4-pyridin-2-yl-1H-imidazol-2-yl)benzamide] results in decreased expression of PDE10A mRNA (PMID 27188386)
- [NOG protein co-treated with trichostatin A co-treated with dorsomorphin co-treated with 4-(5-benzo(1,3)dioxol-5-yl-4-pyridin-2-yl-1H-imidazol-2-yl)benzamide] results in decreased expression of PDE7A mRNA (PMID 27188386)
- [NOG protein co-treated with trichostatin A co-treated with dorsomorphin co-treated with 4-(5-benzo(1,3)dioxol-5-yl-4-pyridin-2-yl-1H-imidazol-2-yl)benzamide] results in decreased expression of PDE9A mRNA (PMID 27188386)
- [NOG protein co-treated with trichostatin A co-treated with dorsomorphin co-treated with 4-(5-benzo(1,3)dioxol-5-yl-4-pyridin-2-yl-1H-imidazol-2-yl)benzamide] results in decreased expression of PDLIM5 mRNA (PMID 27188386)
